Candidate Homo sapiens genes, from OCR of the figure and alias matching: CD40, ARHGEF7, ASCC1, H3P40, RELA, SYT1, GORASP1, WNK1, PSMA1, PSMA2, PSMA3, PSMA4, PSMA5, PSMA6, PSMA7, PSMA8, PSMB1, PSMB10, PSMB2, PSMB3, PSMB4, PSMB5, PSMB6, PSMB7, PSMB8, PSMB9, PSMC1, PSMC2, PSMC3, PSMC4, PSMC5, PSMC6, PSMD1, PSMD10, PSMD11, PSMD12, PSMD13, PSMD14, PSMD2, PSMD3, PSMD4, PSMD5, PSMD6, PSMD7, PSMD8, PSMD9, PSME1, PSME2, PSME3, PSMF1, SEM1, USP5

Caption: Schematic representation of the effect of paclitaxel (PTX) and MG132 on the NF-κB signaling pathway in breast cancer cells. PTX phosphorylates and activates the IκK complex, leading to the phosphorylation, ubiquitination, and degradation of IκBα. This frees NF-κB, which is then activated and translocated to the nucleus, thereby activating transcription of multiple downstream genes. This leads to an increased expression of proteins related to cell cycle, apoptosis, migration, and invasion, and decreases apoptosis. MG132 inhibits the degradation of IκBα, thereby inhibiting activation and output of NF-κB signaling, possibly by targeting IκBα and decreasing the nuclear and cytoplasmic levels of NF-κB. This leads to a decreased expression of proteins related to the cell cycle, apoptosis, migration, and invasion, and increases apoptosis. Stimulatory events are indicated with green arrows. Inhibitory events are indicated with red lines ending in bars.
Paper: Proteasome Inhibitor Carbobenzoxy-L-Leucyl-L-Leucyl-L-Leucinal (MG132) Enhances Therapeutic Effect of Paclitaxel on Breast Cancer by Inhibiting Nuclear Factor (NF)-κB Signaling. Yunjing Zhang, et al. Med Sci Monit. 2018;24:294-304. PMC5779800, F6
Pathway figure: Schematic representation of the effect of paclitaxel (PTX) and MG132 on the NFKB signaling pathway in breast cancer cells
